KRTAP2-4 (Homo sapiens): relations recorded in Comparative Toxicogenomics Database
Pathway Commons computed the links between genes from records about chemicals. Many just mean that two genes share a chemical or a treatment in the cited papers.

KRTAP2-4 is affected by CGP 52608 [PMID 28238834]; Resveratrol [PMID 23557933]; aflatoxin B1 [PMID 27153756]; benzo[a]pyrene [PMID 27901495]; cadmium atom [PMID 35301059]; copper(II) sulfate [PMID 19549813]; formaldehyde [PMID 20655997, 28937961]; genistein [PMID 23019147]; methylisothiazolinone [PMID 31629900].
KRTAP2-4 is in a complex with RORA.